MNXR136319: anteisopentadecanoyl-lipoteichoic acid synthesis (n=24), unlinked, D-alanine substituted

Reaction: 24 D-alanine + 24 ATP + Anteisopentadecanoyllipoteichoic acid (n=24), linked, unsubstituted = 24 diphosphate + 24 AMP + Anteisopentadecanoyllipoteichoic acid (n=24), linked, D-alanine substituted
Not balanced or not checked.
Compounds:
- D-alanine (MNXM1105731; chebi:57416), C3H7NO2, charge 0, SMILES C[C@@H]([NH3+])C(=O)[O-]
- ATP (MNXM3; chebi:30616), C10H12N5O13P3, charge -4, SMILES NC1=NC=NC2=C1N=CN2[C@@H]1O[C@H](COP(=O)([O-])OP(=O)([O-])OP(=O)([O-])[O-])[C@@H](O)[C@H]1O
- Anteisopentadecanoyllipoteichoic acid (n=24), linked, unsubstituted (MNXM5623; seedM:cpd15753)
- diphosphate (MNXM11; chebi:33019), HO7P2, charge -3, SMILES [H]OP(=O)([O-])OP(=O)([O-])[O-]
- AMP (MNXM728294; chebi:456215), C10H12N5O7P, charge -2, SMILES NC1=NC=NC2=C1N=CN2[C@@H]1O[C@H](COP(=O)([O-])[O-])[C@@H](O)[C@H]1O
- Anteisopentadecanoyllipoteichoic acid (n=24), linked, D-alanine substituted (MNXM8310; seedM:cpd15780)

The same reaction in each source database:
- ModelSEED rxn10323 (anteisopentadecanoyl-lipoteichoic acid synthesis (n=24), unlinked, D-alanine substituted): 24 ATP + 24 D-Alanine + Anteisopentadecanoyllipoteichoic acid (n=24), linked, unsubstituted = 24 PPi + 24 AMP + 47 H+ + Anteisopentadecanoyllipoteichoic acid (n=24), linked, D-alanine substituted
